Possible Homo sapiens genes, matched automatically to the figure's text: VPS25, RAB5A, CLTA, CLTB, CLTC, SPECC1, RTN2, BCAR3

Caption: Schematic model illustrating the roles of EAP20 in the PRRSV life cycle. EAP20 contributes to PRRSV internalization and replication. Internalization stage: EAP20 transports the internalized PRRSV virions to EEs via the CME pathway. Replication stage: EAP20 interacts with Nsp2/Nsp5 for DMV formation, and it interacts and anchors Nsp9 on the perinuclear ER for viral RNA synthesis
Paper: Porcine reproductive and respiratory syndrome virus exploits ESCRT-II subunit EAP20 for entry and replication. Longxiang Zhang, et al. J Virol. 2026 Apr;100(4). PMC13098262, F13
Pathway figure: Schematic model illustrating the roles of EAP20 in the PRRSV life cycle
